Relations of Homo sapiens PIBF1 in Comparative Toxicogenomics Database, through Pathway Commons

PIBF1 is affected by (-)-epigallocatechin 3-gallate [PMID 22079256]; Arsenic [PMID 25304211]; N(alpha)-methyl-L-tryptophan [PMID 31054353]; aflatoxin M1 [PMID 30928695]; aristolochic acid A [PMID 33212167]; benzo[a]pyrene [PMID 15034205, 20064835, 20106945, 21632981]; bisphenol A [PMID 31601247]; cisplatin [PMID 27392435]; copper(II) sulfate [PMID 19549813]; cyclosporin A [PMID 20106945, 25562108]; dicrotophos [PMID 28302478]; dydrogesterone [PMID 15760377, 16045524]; methyl methanesulfonate [PMID 23649840]; mifepristone [PMID 17701593]; paracetamol [PMID 21420995]; potassium chromate [PMID 22079256]; progesterone [PMID 17701593]; valproic acid [PMID 23179753, 25979313, 29154799].